L-altrarate (cpd35840) in ModelSEED biochemistry

formula C6H8O8, charge -2, mass 208.124; SMILES O=C([O-])[C@H](O)[C@H](O)[C@H](O)[C@@H](O)C(=O)[O-]; InChIKey DSLZVSRJTYRBFB-GJPGBQJBSA-L

Synonyms: (2R,3R,4S,5R)-2,3,4,5-tetrahydroxyhexanedioate; (2R,3S,4R,5R)-2,3,4,5-tetrahydroxyhexanedioate; L-talarate

MetaCyc CPD-17461; ChEBI 37547

Consumed in:
- L-altrarate => H2O + 5-Dehydro-4-deoxy-D-glucarate (rxn45180, EC 4.2.1.156)
- L-altrarate <=> D-Mucic acid (rxn55621)